Curated chemical-gene interactions, Comparative Toxicogenomics Database
Organism: Homo sapiens

Interactions in context:
- the compound inhibits the reaction [Acetylcysteine inhibits the reaction [Oxygen deficiency results in increased activity of HIF1A protein]] (PMID 19374849)
- the compound inhibits the reaction [glutathione glycylethyl ester inhibits the reaction [Oxygen deficiency results in increased activity of HIF1A protein]] (PMID 19374849)
- MGMT protein results in decreased susceptibility to the compound (PMID 1727384)

Compound: 1-(2-chloroethyl)-1-nitrosourea (MeSH C017139)
